Kaolin (JP18/USP)
KEGG drug D03244
Also called: Kaolin (TN)

[Efficacy]
  Pharmaceutic aid (adsorbent, excipient)

[Classification]
  Anatomical Therapeutic Chemical (ATC) classification > A ALIMENTARY TRACT AND METABOLISM > A07 ANTIDIARRHEALS, INTESTINAL ANTIINFLAMMATORY/ANTIINFECTIVE AGENTS > A07B INTESTINAL ADSORBENTS > A07BC Other intestinal adsorbents > A07BC02 Kaolin
  Risk category of Japanese OTC drugs > Third-class OTC drugs > Crude drugs > Kaolin
  Drugs listed in the Japanese Pharmacopoeia > Chemicals

[Comment]
  ATC code: A07BC02

[Cross-references]
  CAS: 1332-58-7
  PubChem: 17397397
  ChEBI: 140503
  NIKKAJI: J203.717C
